Pathway figure: Depiction of the primary Staphylococcus aureus wall teichoic acid (L-WTA) biosynthetic pathway
Paper: Wall Teichoic Acid Function, Biosynthesis, and Inhibition. Jonathan G. Swoboda, et al. Chembiochem. ;11(1):35-45. PMC2798926, Figure 6
Candidate Homo sapiens genes, from OCR of the figure and alias matching: TRIOBP

Caption: Depiction of the primary Staphylococcus aureus wall teichoic acid (L-WTA) biosynthetic pathway. Nonessential WTA pathway enzymes are colored green and their deletion leads to an avirulent phenotype. Conditionally essential enzymes are colored red and their deletion is lethal in a wild-type background but permitted in a ΔtarO or ΔtarA background. Following intracellular assembly, the poly(ribitol phosphate) polymer is transported to the outside by a two-component ABC transporter, TarGH, and then covalently linked through a phosphodiester bond to the MurNAc sugars of peptidoglycan by an unidentified enzyme the biological and genetic properties of which have not been established. In addition to TarI, J, and L, all S. aureus strains contain a homologous set of enzymes (designated TarI′,J′ and K; ) that directs the synthesis of a distinct WTA polymer (K-WTA); their cellular functions remain incompletely understood.
